Drug group: Ciramadol
KEGG drug group DG01995

Members
* D03523  Ciramadol (USAN/INN)
* D03524  Ciramadol hydrochloride (USAN)
